Inflammasome–IL-1B–IL-6 pro-inflammatory pathway
Novel Anti-Atherosclerotic Therapies. Peter Libby, et al. Arterioscler Thromb Vasc Biol. ;39(4):538-545. PMC6436984, F1

The NLRP3 inflammasome undergoes activation by a number of atherosclerosis-related stimuli including co-activation by cholesterol crystals, hypoxia, and disturbed flow. The activated inflammasome unleashes the activity of caspase-1, the converting enzyme that processes pro-IL-1β and pro-IL-18 to their mature pro-inflammatory forms. IL-1β can in turn strongly induce production of IL-6, the major mediator of the acute phase response. IL-6 signaling through the canonical receptor on hepatocytes unleashed the acute phase response. Among acute phase reactants, fibrinogen and plasminogen activator inhibitor play causal roles in atherothrombosis. Therapeutic interventions exist or are under development to inhibit this pathway at all levels as shown on the left of the figure. IL-1 alpha, the sibling cytokine to IL-1 beta shares many of its actions, but has distinct biochemical and cell biological properties, and doesn not depend on the inflammasome for activation. CRP denotes C-reactive protein.

Candidate Mus musculus genes, from OCR of the figure and alias matching: Nlrp3, Ce2, Plg
